Metabolic Regulation of Redox Status in Stem Cells
Metabolic Regulation of Redox Status in Stem Cells. Ester Perales-Clemente, et al. Antioxid Redox Signal. 2014 Oct 10;21(11):1648-1659. PMC4174422, F1

Metabolic regulation of reactive oxygen species (ROS) and impact on stem cell fate. Stem cells ensure genomic stability through minimizing stress generating molecules and maintaining high activity of stress defense mechanisms. This is partially accomplished by maintaining a glycolytic state, which supports stem cell maintenance through a lower reliance on oxidative metabolism, enabling a lower mitochondria mass, oxygen consumption, and oxidative stress generation, while supporting flux through the pentose phosphate pathway to facilitate NADPH formation and maintenance of antioxidant defenses. On differentiation cues, intracellular ROS levels increase and are required for differentiation into specific lineages. ROS may accumulate due to an increase in ROS generation, as well as a reduction in antioxidant defense, which may be partially due to a significant remodeling of the metabolic infrastructure, including an increase in mitochondrial mass, maturity, and intracellular networks to support a greater reliance on oxidative metabolism and an increase in ROS generation, while reducing the antioxidant supportive role of glycolysis and the pentose phosphate pathway.
